1-deoxy-D-xylulose 5-phosphate biosynthesis in Sulfurimonas denitrificans (strain ATCC 33889 / DSM 1251) (Thiomicrospira denitrificans (strain ATCC 33889 / DSM 1251))

Class: Metabolic intermediate biosynthesis

Sub-pathway: 1-deoxy-D-xylulose 5-phosphate from D-glyceraldehyde 3-phosphate and pyruvate
Step 1 of 1: 1-deoxy-D-xylulose-5-phosphate synthase, gene dxs (Suden_0475), UniProt Q30TC5, EC 2.2.1.7
  D-glyceraldehyde 3-phosphate + pyruvate + H(+) = 1-deoxy-D-xylulose 5-phosphate + CO2 [RHEA:12605]
  Cofactors: Mg(2+), thiamine diphosphate
  Function: Catalyzes the acyloin condensation reaction between C atoms 2 and 3 of pyruvate and glyceraldehyde 3-phosphate to yield 1-deoxy-D-xylulose-5-phosphate (DXP).
  Evidence for the pathway: by sequence model
